Regulator: ABL1 (ABL proto-oncogene 1, non-receptor tyrosine kinase) (part 2 of 2)
Species: Homo sapiens
Database: CollecTRI2
Regulator class: transcription cofactor
Content: signed links from curated resources and from text mining of abstracts (ExTRI2); counts in brackets are statements of an increase or a decrease

Repressed targets, continued:
- CRKL (CRK like proto-oncogene, adaptor protein): ExTRI2 (4 up, 3 down); PMID 24913448, 18514829, 10200527, 20670950, 8808688, 37461480, 9710592, 10092207 and 11 more
- CSF3 (colony stimulating factor 3): ExTRI2 (1 up, 1 down); PMID 12799276, 11157490
- CSF3R (colony stimulating factor 3 receptor): ExTRI2; PMID 11753385
- CSNK2A2 (casein kinase 2 alpha 2): ExTRI2; PMID 9671309
- CXCR4 (C-X-C motif chemokine receptor 4): ExTRI2; PMID 22231445, 15805265
- DCTN6 (dynactin subunit 6): ExTRI2 (2 up, 12 down); PMID 10961897, 15833859, 12456669, 16709843, 25264277, 16281073, 15494718, 17254966 and 1 more
- E2F1 (E2F transcription factor 1): ExTRI2; PMID 9083010, 26460262
- EFNA5 (ephrin A5): ExTRI2; PMID 19359154
- EGFR (epidermal growth factor receptor): ExTRI2 (2 up, 1 down); PMID 16943190, 7678409, 8152798, 22976291
- EGR1 (early growth response 1): ExTRI2 (4 up, 1 down); PMID 16091742, 19151753
- EPHB1 (EPH receptor B1): ExTRI2; PMID 24865476
- FGF7 (fibroblast growth factor 7): ExTRI2 (1 up, 2 down); PMID 19325470
- FLI1 (Fli-1 proto-oncogene, ETS transcription factor): ExTRI2 (1 up, 4 down); PMID 34556381, 17315025
- FLT1 (fms related receptor tyrosine kinase 1): ExTRI2; PMID 22874537
- FOXM1 (forkhead box M1): ExTRI2 (1 up, 1 down); PMID 20028985
- FOXO1 (forkhead box O1): ExTRI2 (1 up, 2 down); PMID 32655803
- FOXO3 (forkhead box O3): ExTRI2, TRRUST (1 up, 6 down); PMID 15509806, 16709843, 15688014, 21282974, 12456669, 17132628
- FXN (frataxin): ExTRI2 (1 up, 1 down); PMID 24726617
- GAPDH (glyceraldehyde-3-phosphate dehydrogenase): ExTRI2 (0 up, 2 down); PMID 19318579
- GATA2 (GATA binding protein 2): ExTRI2; PMID 18550858
- GFI1 (growth factor independent 1 transcriptional repressor): ExTRI2; PMID 20924107
- GLRX (glutaredoxin): ExTRI2; PMID 27566554
- GPNMB (glycoprotein nmb): ExTRI2 (0 up, 2 down); PMID 21874302
- GPR132 (G protein-coupled receptor 132): ExTRI2; PMID 27588474
- GSK3B (glycogen synthase kinase 3 beta): ExTRI2 (1 up, 1 down); PMID 30165626, 19295548, 33786723
- HIPK2 (homeodomain interacting protein kinase 2): ExTRI2; PMID 25944899
- HMOX1 (heme oxygenase 1): ExTRI2 (0 up, 2 down); PMID 17018862, 36406767
- HSPA4 (heat shock protein family A (Hsp70) member 4): ExTRI2 (1 up, 1 down); PMID 15155749, 15388581
- IFIT2 (interferon induced protein with tetratricopeptide repeats 2): ExTRI2; PMID 18287094
- IFRD1 (interferon related developmental regulator 1): ExTRI2; PMID 1371335
- IGLL5 (immunoglobulin lambda like polypeptide 5): ExTRI2; PMID 16709843
- IL10 (interleukin 10): ExTRI2; PMID 25114223
- IL15 (interleukin 15): ExTRI2; PMID 19924795
- IL3 (interleukin 3): ExTRI2 (1 up, 1 down); PMID 12799276, 11157490
- INPP5D (inositol polyphosphate-5-phosphatase D): ExTRI2 (0 up, 5 down); PMID 21697469, 12829595, 36958526, 35609769, 10523635
- INS (insulin): ExTRI2 (0 up, 3 down); PMID 24835010
- IRF1 (interferon regulatory factor 1): ExTRI2; PMID 18287094
- IRF4 (interferon regulatory factor 4): ExTRI2; PMID 12469118
- IRF8 (interferon regulatory factor 8): ExTRI2 (0 up, 5 down); PMID 24753251, 17252012, 30166420, 19171873, 27769062
- IRF9 (interferon regulatory factor 9): ExTRI2; PMID 18287094
- ISG15 (ISG15 ubiquitin like modifier): ExTRI2; PMID 18287094
- KIT (KIT proto-oncogene, receptor tyrosine kinase): ExTRI2 (1 up, 1 down); PMID 8757502, 23797109
- KRAS (KRas proto-oncogene, GTPase): ExTRI2; PMID 26460262, 36518237
- LCK (LCK proto-oncogene, Src family tyrosine kinase): ExTRI2; PMID 23872305, 31704808
- MAD2L1 (mitotic arrest deficient 2 like 1): ExTRI2 (1 up, 1 down); PMID 20442314, 21751967, 23872305
- MIR223 (microRNA 223): ExTRI2; PMID 23174904
- MLH1 (mutL homolog 1): ExTRI2 (2 up, 3 down); PMID 16732964, 36338985
- MMP2 (matrix metallopeptidase 2): ExTRI2 (1 up, 2 down); PMID 35781906, 19897486, 16862147
- MMP9 (matrix metallopeptidase 9): ExTRI2 (1 up, 1 down); PMID 35781906, 24825862
- MSH2 (mutS homolog 2): ExTRI2; PMID 16732964
- MSH3 (mutS homolog 3): ExTRI2; PMID 16732964
- MT2A (metallothionein 2A): ExTRI2; PMID 35643179
- MTSS1 (MTSS I-BAR domain containing 1): ExTRI2 (1 up, 1 down); PMID 26621336
- MYB (MYB proto-oncogene, transcription factor): ExTRI2 (1 up, 1 down); PMID 18550858, 8421678
- MYOD1 (myogenic differentiation 1): ExTRI2; PMID 33777928, 12415271
- NEAT1 (nuclear paraspeckle assembly transcript 1): ExTRI2; PMID 30153828
- NFE2L2 (NFE2 like bZIP transcription factor 2): ExTRI2 (1 up, 3 down); PMID 35597499, 15289456, 36406767
- NFKBIA (NFKB inhibitor alpha): ExTRI2 (1 up, 1 down); PMID 26460262, 12167702, 26295305
- NKX2-2 (NK2 homeobox 2): ExTRI2 (0 up, 2 down); PMID 24835010
- NME1 (NME/NM23 nucleoside diphosphate kinase 1): ExTRI2; PMID 24096484
- NOS2 (nitric oxide synthase 2): ExTRI2 (1 up, 2 down); PMID 33527482, 29449840
- NQO1 (NAD(P)H quinone dehydrogenase 1): ExTRI2; PMID 36406767
- NRP1 (neuropilin 1): ExTRI2; PMID 29777301
- PAK2 (p21 (RAC1) activated kinase 2): ExTRI2; PMID 11121037
- PAX5 (paired box 5): ExTRI2; PMID 22858985
- PDCD4 (programmed cell death 4): ExTRI2 (0 up, 3 down); PMID 18223253
- PDGFRB (platelet derived growth factor receptor beta): ExTRI2 (1 up, 1 down); PMID 19275932, 14993293, 12542482
- PEBP1 (phosphatidylethanolamine binding protein 1): ExTRI2 (0 up, 4 down); PMID 20028985
- PHLPP1 (PH domain and leucine rich repeat protein phosphatase 1): ExTRI2 (0 up, 3 down); PMID 19261608
- PHLPP2 (PH domain and leucine rich repeat protein phosphatase 2): ExTRI2 (0 up, 3 down); PMID 19261608
- PIK3R1 (phosphoinositide-3-kinase regulatory subunit 1): ExTRI2 (3 up, 5 down); PMID 16291747, 9295282, 10851051, 9916993, 1846663, 12769773
- PPARG (peroxisome proliferator activated receptor gamma): ExTRI2 (1 up, 1 down); PMID 25368164, 29777213, 27806304, 17030193
- PPP1CA (protein phosphatase 1 catalytic subunit alpha): ExTRI2; PMID 19295548
- PRDX1 (peroxiredoxin 1): ExTRI2 (1 up, 2 down); PMID 15655364, 15289456
- PRDX2 (peroxiredoxin 2): ExTRI2; PMID 29550484
- PRKDC (protein kinase, DNA-activated, catalytic subunit): ExTRI2 (0 up, 4 down); PMID 11264175, 15494718, 10906134, 9312071, 17493325, 21281966
- PTEN (phosphatase and tensin homolog): ExTRI2 (1 up, 3 down); PMID 25343485, 25608112, 31374292
- PTPA (protein phosphatase 2 phosphatase activator): ExTRI2; PMID 18948750
- PTPN22 (protein tyrosine phosphatase non-receptor type 22): ExTRI2; PMID 8421678
- RAG1 (recombination activating 1): ExTRI2; PMID 14624253
- RASA1 (RAS p21 protein activator 1): ExTRI2 (1 up, 2 down); PMID 8195713, 8808688
- RASEF (RAS and EF-hand domain containing): ExTRI2; PMID 21890458
- RIDA (reactive intermediate imine deaminase A): ExTRI2; PMID 21697469
- RUNX1 (RUNX family transcription factor 1): ExTRI2; PMID 19176061, 29730354, 36518237, 16620548, 25212276
- SCO2 (synthesis of cytochrome C oxidase 2): ExTRI2 (1 up, 1 down); PMID 24726617
- SESN3 (sestrin 3): ExTRI2 (1 up, 1 down); PMID 24260131
- SIRT7 (sirtuin 7): ExTRI2; PMID 32214204
- SLC22A17 (solute carrier family 22 member 17): ExTRI2 (1 up, 2 down); PMID 19229297
- SLC2A2 (solute carrier family 2 member 2): ExTRI2 (0 up, 2 down); PMID 24835010
- SOCS1 (suppressor of cytokine signaling 1): ExTRI2 (1 up, 1 down); PMID 22787435, 17315216
- SOCS2 (suppressor of cytokine signaling 2): ExTRI2 (2 up, 1 down); PMID 11861294
- SOCS3 (suppressor of cytokine signaling 3): ExTRI2 (1 up, 1 down); PMID 30236924, 18549612, 22787435
- SORBS2 (sorbin and SH3 domain containing 2): ExTRI2; PMID 15659545, 9211900, 31911856
- SPARC (secreted protein acidic and cysteine rich): ExTRI2; PMID 21098700
- SPIB (Spi-B transcription factor): ExTRI2; PMID 12469118
- SPTLC1 (serine palmitoyltransferase long chain base subunit 1): ExTRI2; PMID 23629659
- TAL1 (TAL bHLH transcription factor 1, erythroid differentiation factor): ExTRI2; PMID 31493871
- TFEB (transcription factor EB): ExTRI2; PMID 33163944
- THAP11 (THAP domain containing 11): ExTRI2 (0 up, 2 down); PMID 21400515
- TNFSF10 (TNF superfamily member 10): ExTRI2 (1 up, 6 down); PMID 12750477, 20213318, 22665066, 20838376
- TNKS (tankyrase): ExTRI2; PMID 15094045
- TSPAN16 (tetraspanin 16): ExTRI2; PMID 17312329
- TXNIP (thioredoxin interacting protein): ExTRI2 (1 up, 3 down); PMID 37095099
- UBE2H (ubiquitin conjugating enzyme E2 H): ExTRI2 (0 up, 2 down); PMID 24147007
- VIM (vimentin): ExTRI2 (1 up, 1 down); PMID 26228085, 20610769
- WIPI1 (WD repeat domain, phosphoinositide interacting 1): ExTRI2 (0 up, 2 down); PMID 37620393
- ZNF224 (zinc finger protein 224): ExTRI2 (0 up, 6 down); PMID 29423056, 26320177

Targets with no sign in the literature, given a positive sign by the database's default rules (115):
- ABCC1 (ATP binding cassette subfamily C member 1 (ABCC1 blood group)): ExTRI2; PMID 23788109
- ADAMTSL4 (ADAMTS like 4): ExTRI2; PMID 17312329
- AGPAT2 (1-acylglycerol-3-phosphate O-acyltransferase 2): ExTRI2; PMID 17085669
- AGXT (alanine--glyoxylate aminotransferase): ExTRI2; PMID 6467178
- AIM2 (absent in melanoma 2): ExTRI2; PMID 30842273
- ALOX12 (arachidonate 12-lipoxygenase, 12S type): ExTRI2; PMID 33312001
- ARHGDIB (Rho GDP dissociation inhibitor beta): ExTRI2; PMID 31075185
- ASXL1 (ASXL transcriptional regulator 1): ExTRI2; PMID 36518237, 25212276
- BCR (BCR activator of RhoGEF and GTPase): ExTRI2; PMID 1900918, 8423987, 2825022, 20520635, 3217110, 3021337, 7697634, 2096436 and 2 more
- BIRC2 (baculoviral IAP repeat containing 2): ExTRI2; PMID 22591684
- BTK (Bruton tyrosine kinase): ExTRI2; PMID 12445832
- CBL (Cbl proto-oncogene): ExTRI2; PMID 8808688, 15556646, 11992636
- CCL2 (C-C motif chemokine ligand 2): ExTRI2; PMID 24112389
- CDK4 (cyclin dependent kinase 4): ExTRI2; PMID 26637365, 9001421
- CDKN1C (cyclin dependent kinase inhibitor 1C): ExTRI2; PMID 20952511
- CDKN2B (cyclin dependent kinase inhibitor 2B): ExTRI2; PMID 21760961
- CFL1 (cofilin 1): ExTRI2; PMID 34508625
- CSF2RB (colony stimulating factor 2 receptor subunit beta): ExTRI2; PMID 24923444
- CTTN (cortactin): ExTRI2; PMID 25814671, 17306540, 24891505, 33191645
- CYSLTR2 (cysteinyl leukotriene receptor 2): ExTRI2; PMID 28623130
- DCBLD1 (discoidin, CUB and LCCL domain containing 1): ExTRI2; PMID 32606017, 29025973
- DCBLD2 (discoidin, CUB and LCCL domain containing 2): ExTRI2; PMID 32606017
- DCX (doublecortin): ExTRI2; PMID 9489700, 31914386
- DGKA (diacylglycerol kinase alpha): ExTRI2; PMID 22199356
- DGKG (diacylglycerol kinase gamma): ExTRI2; PMID 18154268
- DNMT3A (DNA methyltransferase 3 alpha): ExTRI2; PMID 25212276
- EMD (emerin): ExTRI2; PMID 19789182
- EPHA2 (EPH receptor A2): ExTRI2; PMID 28544567
- EREG (epiregulin): ExTRI2; PMID 1591775, 8063836
- ESPL1 (extra spindle pole bodies like 1, separase): ExTRI2; PMID 26937281, 22870341, 26087013
- ETV6 (ETS variant transcription factor 6): ExTRI2; PMID 38203288
- EWSR1 (EWS RNA binding protein 1): ExTRI2; PMID 10588700
- FER (FER tyrosine kinase): ExTRI2; PMID 2725517
- FGF2 (fibroblast growth factor 2): ExTRI2; PMID 12040448
- FNBP1 (formin binding protein 1): ExTRI2; PMID 31862885
- GDE1 (glycerophosphodiester phosphodiesterase 1): ExTRI2; PMID 33354202
- GFI1B (growth factor independent 1B transcriptional repressor): ExTRI2; PMID 23788109
- GPC1 (glypican 1): ExTRI2; PMID 29550484
- GRAP2 (GRB2 related adaptor protein 2): ExTRI2; PMID 23399893
- GRK6 (G protein-coupled receptor kinase 6): ExTRI2; PMID 18154268
- HBB (hemoglobin subunit beta): ExTRI2; PMID 12821944
- HERC1 (HECT and RLD domain containing E3 ubiquitin protein ligase family member 1): ExTRI2; PMID 33477751
- HGF (hepatocyte growth factor): ExTRI2; PMID 12040448
- HNRNPK (heterogeneous nuclear ribonucleoprotein K): ExTRI2; PMID 19653139
- HSF1 (heat shock transcription factor 1): ExTRI2; PMID 8351264
- IDH1 (isocitrate dehydrogenase (NADP(+)) 1): ExTRI2; PMID 36518237
- IDH2 (isocitrate dehydrogenase (NADP(+)) 2): ExTRI2; PMID 36518237
- IL13 (interleukin 13): ExTRI2; PMID 24112389
- IRS1 (insulin receptor substrate 1): ExTRI2; PMID 21569802
- KAT2B (lysine acetyltransferase 2B): ExTRI2; PMID 23157591
- LASP1 (LIM and SH3 protein 1): ExTRI2; PMID 24913448, 31957290
- LEF1 (lymphoid enhancer binding factor 1): ExTRI2; PMID 25392452
- LGALS3 (galectin 3): ExTRI2; PMID 22232548
- LHX2 (LIM homeobox 2): ExTRI2; PMID 9168938, 9175786
- MAP4K5 (mitogen-activated protein kinase kinase kinase kinase 5): ExTRI2; PMID 9949177
- MAPK15 (mitogen-activated protein kinase 15): ExTRI2; PMID 16484222
- MAPK8IP1 (mitogen-activated protein kinase 8 interacting protein 1): ExTRI2; PMID 18261906
- MAPT (microtubule associated protein tau): ExTRI2; PMID 20110615
- MAVS (mitochondrial antiviral signaling protein): ExTRI2; PMID 19914245
- MDM4 (MDM4 regulator of p53): ExTRI2; PMID 16581319
- MIR27A (microRNA 27a): ExTRI2; PMID 29449840
- MIR375 (microRNA 375): ExTRI2; PMID 29522716
- MMP14 (matrix metallopeptidase 14): ExTRI2; PMID 17943163
- NEDD9 (neural precursor cell expressed, developmentally down-regulated 9): ExTRI2; PMID 21848808
- NRAS (NRAS proto-oncogene, GTPase): ExTRI2; PMID 25999467
- NUP155 (nucleoporin 155): ExTRI2; PMID 23872305
- NUP62 (nucleoporin 62): ExTRI2; PMID 10688886
- OSBPL3 (oxysterol binding protein like 3): ExTRI2; PMID 16581319
- PAK1 (p21 (RAC1) activated kinase 1): ExTRI2; PMID 30784762
- PCBP2 (poly(rC) binding protein 2): ExTRI2; PMID 16831266
- PKD1 (polycystin 1, transient receptor potential channel interacting): ExTRI2; PMID 17804414
- PKD2 (polycystin 2, transient receptor potential cation channel): ExTRI2; PMID 15604256
- PKM (pyruvate kinase M1/2): ExTRI2; PMID 25644089
- PLK1 (polo like kinase 1): ExTRI2; PMID 27899378
- PLSCR1 (phospholipid scramblase 1): ExTRI2; PMID 12009895, 11390389
- POU5F1 (POU class 5 homeobox 1): ExTRI2; PMID 12821944
- PRKD2 (protein kinase D2): ExTRI2; PMID 28428613
- PRRT2 (proline rich transmembrane protein 2): ExTRI2; PMID 14670960
- PSMB8 (proteasome 20S subunit beta 8): ExTRI2; PMID 32680979
- RAD9A (RAD9 checkpoint clamp component A): ExTRI2; PMID 11971963
- RALA (RAS like proto-oncogene A): ExTRI2; PMID 22442671, 22330069
- RBM39 (RNA binding motif protein 39): ExTRI2; PMID 27018250
- REL (REL proto-oncogene, NF-kB subunit): ExTRI2; PMID 8702216
- RRM2B (ribonucleotide reductase regulatory TP53 inducible subunit M2B): ExTRI2; PMID 25878246
- RTCB (RNA 2',3'-cyclic phosphate and 5'-OH ligase): ExTRI2; PMID 35193953
- RUNX1T1 (RUNX1 partner transcriptional co-repressor 1): ExTRI2; PMID 19176061, 16620548, 24920269
- S100B (S100 calcium binding protein B): ExTRI2; PMID 21654685
- SH3BP1 (SH3 domain binding protein 1): ExTRI2; PMID 7621827
- SH3BP2 (SH3 domain binding protein 2): ExTRI2; PMID 9299232
- SHB (SH2 domain containing adaptor protein B): ExTRI2; PMID 28982308
- SHC1 (SHC adaptor protein 1): ExTRI2; PMID 8808688
- SHD (Src homology 2 domain containing transforming protein D): ExTRI2; PMID 9315092
- SMC4 (structural maintenance of chromosomes 4): ExTRI2; PMID 23872305
- SMO (smoothened, frizzled class receptor): ExTRI2; PMID 18772113
- SORBS1 (sorbin and SH3 domain containing 1): ExTRI2; PMID 19891780
- SOS1 (SOS Ras/Rac guanine nucleotide exchange factor 1): ExTRI2; PMID 28819285
- SPAG6 (sperm associated antigen 6): ExTRI2; PMID 34820009
- SPHK1 (sphingosine kinase 1): ExTRI2; PMID 18401414
- STAT5B (signal transducer and activator of transcription 5B): ExTRI2; PMID 24836440, 22285998
- SYK (spleen associated tyrosine kinase): ExTRI2; PMID 30869898, 23100514
- TBX1 (T-box transcription factor 1): ExTRI2; PMID 12821944
- TDRD7 (tudor domain containing 7): ExTRI2; PMID 25120344
- TET2 (tet methylcytosine dioxygenase 2): ExTRI2; PMID 25212276
- TOPBP1 (DNA topoisomerase II binding protein 1): ExTRI2; PMID 15961388
- TP53BP1 (tumor protein p53 binding protein 1): ExTRI2; PMID 16581319
- TRIM33 (tripartite motif containing 33): ExTRI2; PMID 34719542
- TSC1 (TSC complex subunit 1): ExTRI2; PMID 7927344
- USP7 (ubiquitin specific peptidase 7): ExTRI2; PMID 25082234
- VASP (vasodilator stimulated phosphoprotein): ExTRI2; PMID 22014333, 30968998, 25450971
- VAV3 (vav guanine nucleotide exchange factor 3): ExTRI2; PMID 22692505
- XBP1 (X-box binding protein 1): ExTRI2; PMID 35193953
- YBX3 (Y-box binding protein 3): ExTRI2; PMID 21368869
- YTHDC1 (YTH N6-methyladenosine RNA binding protein C1): ExTRI2; PMID 15175272
- YY1 (YY1 transcription factor): ExTRI2; PMID 29807053
- ZFP91 (ZFP91 zinc finger protein, atypical E3 ubiquitin ligase): ExTRI2; PMID 36306539
